SERPINE1 mutation
KEGG variant 5054v1, Homo sapiens
Type: Loss of function
Gene: SERPINE1  serpin family E member 1

[Variations]
mutations; OmimVar: 173360

[Networks]
Coagulation cascade (nt06514)

[Diseases]
Plasminogen activator inhibitor type 1 deficiency (H01106)

[References]
Mehta R and Shapiro AD. Plasminogen activator inhibitor type 1 deficiency. Haemophilia 14:1255-60 (2008) doi:10.1111/j.1365-2516.2008.01834.x
